Raet1e (MGI:MGI:2675273)
GO-CAM causal activity model. Organism: Mus musculus.

Annotated activities:
- Raet1e acts causally upstream of or within T cell mediated cytotoxicity [PMID 11567106]
- Raet1e has natural killer cell lectin-like receptor binding; input Klrk1 [PMID 11567106]